Hedgehog signaling pathway
Source: PANTHER, through Pathway Commons. Organism: Homo sapiens.
Genes (19): BTRC, CREBBP, CSNK1A1, CSNK1A1L, CSNK1E, FBXW11, GLI1, GLI3, GSK3B, PRKAR1A, PRKAR1B, PRKAR2A, PRKAR2B, PTCH1, SHH, SMO, STK36, SUFU, UBR5
These relations were computed from reaction records, so a cited paper may support only one of the underlying steps.

Binary relations derived from the pathway's reactions:
- CSNK1A1 changes the state of GLI1; GLI3 [PMID 16371461, 16705181, 20154143, 21921029]; SUFU [PMID 16371461, 16611981, 16705181, 17283082, 20154143, 21921029].
- Each of CSNK1A1L, CSNK1E changes the state of GLI1, GLI3, SUFU.
- GSK3B changes the state of GLI1 [PMID 19081070]; GLI3 [PMID 16371461, 16705181, 17102630, 17303409, 19081070, 19147008]; SUFU [PMID 16371461, 16611981, 16705181, 19276368, 20071362, 20363803 and 10 more].
- Each of PRKAR1A, PRKAR1B, PRKAR2A, PRKAR2B changes the state of SUFU.
- PTCH1 changes the state of GLI1, GLI3, SUFU; SMO [PMID 8906787, 10966113, 10984056, 11517919, 11731473, 12192414 and 39 more].
- SHH changes the state of GLI1, GLI3, SUFU; SMO [PMID 8906787, 10021362, 10966113, 11517919, 15104233, 15618519 and 20 more].
- SMO changes the state of GLI1 [PMID 10806483, 11960000, 14611647, 16254602, 16611981, 16885213 and 11 more]; GLI3 [PMID 10693759, 16061793, 16611981, 16908539, 19996169, 20016067 and 8 more].
- STK36 changes the state of GLI1 [PMID 10806483, 16908539]; GLI3.
- UBR5 changes the state of BTRC, FBXW11, GLI1, GLI3, SUFU.
- Each of PRKAR1A, PRKAR1B, PRKAR2A, PRKAR2B controls phosphorylation of GLI1, GLI3.
- Each of PTCH1, SHH controls phosphorylation of SMO, STK36.
- Found in complexes with one another: GLI1, SMO, STK36, SUFU [PMID 14681455].
- Found in complexes with one another: BTRC, GLI1, SUFU.
- Found in complexes with one another: FBXW11, GLI1, SUFU.
- Found in complexes with one another: CREBBP, GLI1.
- Found in complexes with one another: GLI3, SMO, STK36, SUFU [PMID 14681455].
- Found in complexes with one another: BTRC, GLI3.
- Found in complexes with one another: FBXW11, GLI3.
- Found in complexes with one another: CREBBP, GLI3.
- Found in complexes with one another: PTCH1, SHH.